Dexamethasone (part 17 of 23)
Mus musculus, Comparative Toxicogenomics Database, MeSH D003907

- magnolol promotes the reaction [[[Dexamethasone co-treated with 1-Methyl-3-isobutylxanthine co-treated with INS1 protein] affects cellular lipid metabolic process] which results in increased abundance of Lipids], in Skull, Bone Marrow, Stromal Cells, Cell Line (PMID 34323617)
- mono-(2-ethylhexyl)phthalate promotes the reaction [[[Dexamethasone co-treated with 1-Methyl-3-isobutylxanthine co-treated with INS1 protein] affects cellular lipid metabolic process] which results in increased abundance of Lipids], in Skull, Bone Marrow, Stromal Cells, Cell Line (PMID 34323617)
- netoglitazone promotes the reaction [[[Dexamethasone co-treated with 1-Methyl-3-isobutylxanthine co-treated with INS1 protein] affects cellular lipid metabolic process] which results in increased abundance of Lipids], in 3T3-L1 Cells (PMID 34323617)
- netoglitazone promotes the reaction [[[Dexamethasone co-treated with 1-Methyl-3-isobutylxanthine co-treated with INS1 protein] affects cellular lipid metabolic process] which results in increased abundance of Lipids], in Skull, Bone Marrow, Stromal Cells, Cell Line (PMID 34323617)
- Pioglitazone promotes the reaction [[[Dexamethasone co-treated with 1-Methyl-3-isobutylxanthine co-treated with INS1 protein] affects cellular lipid metabolic process] which results in increased abundance of Lipids], in 3T3-L1 Cells (PMID 34323617)
- Pioglitazone promotes the reaction [[[Dexamethasone co-treated with 1-Methyl-3-isobutylxanthine co-treated with INS1 protein] affects cellular lipid metabolic process] which results in increased abundance of Lipids], in Skull, Bone Marrow, Stromal Cells, Cell Line (PMID 34323617)
- protectin D1 promotes the reaction [[[Dexamethasone co-treated with 1-Methyl-3-isobutylxanthine co-treated with INS1 protein] affects cellular lipid metabolic process] which results in increased abundance of Lipids], in Skull, Bone Marrow, Stromal Cells, Cell Line (PMID 34323617)
- Roscovitine promotes the reaction [[[Dexamethasone co-treated with 1-Methyl-3-isobutylxanthine co-treated with INS1 protein] affects cellular lipid metabolic process] which results in increased abundance of Lipids], in 3T3-L1 Cells (PMID 34323617)
- Roscovitine promotes the reaction [[[Dexamethasone co-treated with 1-Methyl-3-isobutylxanthine co-treated with INS1 protein] affects cellular lipid metabolic process] which results in increased abundance of Lipids], in Skull, Bone Marrow, Stromal Cells, Cell Line (PMID 34323617)
- Rosiglitazone promotes the reaction [[[Dexamethasone co-treated with 1-Methyl-3-isobutylxanthine co-treated with INS1 protein] affects cellular lipid metabolic process] which results in increased abundance of Lipids], in 3T3-L1 Cells (PMID 34323617)
- Rosiglitazone promotes the reaction [[[Dexamethasone co-treated with 1-Methyl-3-isobutylxanthine co-treated with INS1 protein] affects cellular lipid metabolic process] which results in increased abundance of Lipids], in Skull, Bone Marrow, Stromal Cells, Cell Line (PMID 34323617)
- S26948 promotes the reaction [[[Dexamethasone co-treated with 1-Methyl-3-isobutylxanthine co-treated with INS1 protein] affects cellular lipid metabolic process] which results in increased abundance of Lipids], in 3T3-L1 Cells (PMID 34323617)
- S26948 promotes the reaction [[[Dexamethasone co-treated with 1-Methyl-3-isobutylxanthine co-treated with INS1 protein] affects cellular lipid metabolic process] which results in increased abundance of Lipids], in Skull, Bone Marrow, Stromal Cells, Cell Line (PMID 34323617)
- T 0070907 inhibits the reaction [[[Dexamethasone co-treated with 1-Methyl-3-isobutylxanthine co-treated with INS1 protein] affects cellular lipid metabolic process] which results in increased abundance of Lipids], in Skull, Bone Marrow, Stromal Cells, Cell Line (PMID 34323617)
- T0901317 inhibits the reaction [[[Dexamethasone co-treated with 1-Methyl-3-isobutylxanthine co-treated with INS1 protein] affects cellular lipid metabolic process] which results in increased abundance of Lipids], in Skull, Bone Marrow, Stromal Cells, Cell Line (PMID 34323617)
- tebuconazole promotes the reaction [[[Dexamethasone co-treated with 1-Methyl-3-isobutylxanthine co-treated with INS1 protein] affects cellular lipid metabolic process] which results in increased abundance of Lipids], in 3T3-L1 Cells (PMID 34323617)
- Telmisartan promotes the reaction [[[Dexamethasone co-treated with 1-Methyl-3-isobutylxanthine co-treated with INS1 protein] affects cellular lipid metabolic process] which results in increased abundance of Lipids], in 3T3-L1 Cells (PMID 34323617)
- Telmisartan promotes the reaction [[[Dexamethasone co-treated with 1-Methyl-3-isobutylxanthine co-treated with INS1 protein] affects cellular lipid metabolic process] which results in increased abundance of Lipids], in Skull, Bone Marrow, Stromal Cells, Cell Line (PMID 34323617)
- tesaglitazar promotes the reaction [[[Dexamethasone co-treated with 1-Methyl-3-isobutylxanthine co-treated with INS1 protein] affects cellular lipid metabolic process] which results in increased abundance of Lipids], in 3T3-L1 Cells (PMID 34323617)
- tesaglitazar promotes the reaction [[[Dexamethasone co-treated with 1-Methyl-3-isobutylxanthine co-treated with INS1 protein] affects cellular lipid metabolic process] which results in increased abundance of Lipids], in Skull, Bone Marrow, Stromal Cells, Cell Line (PMID 34323617)
- tetrabromobisphenol A promotes the reaction [[[Dexamethasone co-treated with 1-Methyl-3-isobutylxanthine co-treated with INS1 protein] affects cellular lipid metabolic process] which results in increased abundance of Lipids], in Skull, Bone Marrow, Stromal Cells, Cell Line (PMID 34323617)
- Tretinoin inhibits the reaction [[[Dexamethasone co-treated with 1-Methyl-3-isobutylxanthine co-treated with INS1 protein] affects cellular lipid metabolic process] which results in increased abundance of Lipids], in 3T3-L1 Cells (PMID 34323617)
- tributyltin promotes the reaction [[[Dexamethasone co-treated with 1-Methyl-3-isobutylxanthine co-treated with INS1 protein] affects cellular lipid metabolic process] which results in increased abundance of Lipids], in Skull, Bone Marrow, Stromal Cells, Cell Line (PMID 34323617)
- triflumizol promotes the reaction [[[Dexamethasone co-treated with 1-Methyl-3-isobutylxanthine co-treated with INS1 protein] affects cellular lipid metabolic process] which results in increased abundance of Lipids], in Skull, Bone Marrow, Stromal Cells, Cell Line (PMID 34323617)
- triphenyl phosphate promotes the reaction [[[Dexamethasone co-treated with 1-Methyl-3-isobutylxanthine co-treated with INS1 protein] affects cellular lipid metabolic process] which results in increased abundance of Lipids], in 3T3-L1 Cells (PMID 34323617)
- triphenyl phosphate promotes the reaction [[[Dexamethasone co-treated with 1-Methyl-3-isobutylxanthine co-treated with INS1 protein] affects cellular lipid metabolic process] which results in increased abundance of Lipids], in Skull, Bone Marrow, Stromal Cells, Cell Line (PMID 34323617)
- triphenyltin chloride promotes the reaction [[[Dexamethasone co-treated with 1-Methyl-3-isobutylxanthine co-treated with INS1 protein] affects cellular lipid metabolic process] which results in increased abundance of Lipids], in Skull, Bone Marrow, Stromal Cells, Cell Line (PMID 34323617)
- Troglitazone promotes the reaction [[[Dexamethasone co-treated with 1-Methyl-3-isobutylxanthine co-treated with INS1 protein] affects cellular lipid metabolic process] which results in increased abundance of Lipids], in 3T3-L1 Cells (PMID 34323617)
- [BMP7 protein co-treated with INS1 protein co-treated with Triiodothyronine co-treated with 1-Methyl-3-isobutylxanthine co-treated with Dexamethasone co-treated with Indomethacin co-treated with Nicotine] results in increased cellular metabolic process, in Mesenchymal Stem Cells, Cell Line (PMID 33091441)
- Dexamethasone results in decreased cellular metabolic process, in Osteoblasts, Cell Line, Transformed (PMID 39986363)
- protosappanin B inhibits the reaction [Dexamethasone results in decreased cellular metabolic process], in Osteoblasts, Cell Line, Transformed (PMID 39986363)
- [Antimycin A co-treated with 1-Methyl-3-isobutylxanthine co-treated with Dexamethasone co-treated with INS1 protein] results in decreased cellular respiration, in Cells, Cultured, Mitochondria (PMID 32417366)
- [Rosiglitazone co-treated with Dexamethasone co-treated with 1-Methyl-3-isobutylxanthine co-treated with INS1 protein] results in increased cellular respiration, in 3T3-L1 Cells (PMID 34323617)
- [Ascorbic Acid co-treated with Dexamethasone co-treated with TGFB3 protein] results in increased chondroblast differentiation, in Mesenchymal Stem Cells, Cells, Cultured (PMID 26492236)
- Dexamethasone results in increased circadian regulation of gene expression, in NIH 3T3 Cells (PMID 29229235)
- [Dexamethasone results in increased circadian regulation of gene expression] which affects the expression of BMAL1 mRNA, in NIH 3T3 Cells (PMID 29229235)
- [Dexamethasone results in increased circadian regulation of gene expression] which affects the expression of CRY1 mRNA, in NIH 3T3 Cells (PMID 29229235)
- [Dexamethasone results in increased circadian regulation of gene expression] which affects the expression of CRY2 mRNA, in NIH 3T3 Cells (PMID 29229235)
- [Dexamethasone results in increased circadian regulation of gene expression] which affects the expression of NR1D1 mRNA, in NIH 3T3 Cells (PMID 29229235)
- [Dexamethasone results in increased circadian regulation of gene expression] which affects the expression of PER2 mRNA, in NIH 3T3 Cells (PMID 29229235)
- Valproic Acid inhibits the reaction [Dexamethasone results in increased circadian regulation of gene expression], in NIH 3T3 Cells (PMID 29229235)
- Valproic Acid inhibits the reaction [[Dexamethasone results in increased circadian regulation of gene expression] which affects the expression of BMAL1 mRNA], in NIH 3T3 Cells (PMID 29229235)
- Valproic Acid inhibits the reaction [[Dexamethasone results in increased circadian regulation of gene expression] which affects the expression of CRY1 mRNA], in NIH 3T3 Cells (PMID 29229235)
- Valproic Acid inhibits the reaction [[Dexamethasone results in increased circadian regulation of gene expression] which affects the expression of CRY2 mRNA], in NIH 3T3 Cells (PMID 29229235)
- Valproic Acid inhibits the reaction [[Dexamethasone results in increased circadian regulation of gene expression] which affects the expression of NR1D1 mRNA], in NIH 3T3 Cells (PMID 29229235)
- Valproic Acid inhibits the reaction [[Dexamethasone results in increased circadian regulation of gene expression] which affects the expression of PER2 mRNA], in NIH 3T3 Cells (PMID 29229235)
- Dexamethasone results in decreased collagen biosynthetic process, in Femur (PMID 23493372)
- Dexamethasone results in decreased collagen biosynthetic process, in Skin (PMID 23493372)
- NR3C1 gene mutant form inhibits the reaction [Dexamethasone results in decreased collagen biosynthetic process], in Femur (PMID 23493372)
- NR3C1 gene mutant form inhibits the reaction [Dexamethasone results in decreased collagen biosynthetic process], in Skin (PMID 23493372)
- [Dexamethasone co-treated with Curcumin] inhibits the reaction [[[Ovalbumin co-treated with lipopolysaccharide, Escherichia coli O111 B4] results in increased collagen fibril organization] which results in increased abundance of Hydroxyproline], in Lung (PMID 34998855)
- Dexamethasone inhibits the reaction [[Ovalbumin co-treated with Particulate Matter] results in increased collagen metabolic process], in Lung (PMID 35335934)
- [Dexamethasone co-treated with Curcumin] inhibits the reaction [[[Ovalbumin co-treated with lipopolysaccharide, Escherichia coli O111 B4] affects creatine metabolic process] which results in increased abundance of Creatine], in Serum (PMID 34998855)
- Dexamethasone inhibits the reaction [[[Ovalbumin co-treated with lipopolysaccharide, Escherichia coli O111 B4] affects creatine metabolic process] which results in increased abundance of Creatine], in Serum (PMID 34998855)
- Dexamethasone inhibits the reaction [[[IL10 protein co-treated with Lipopolysaccharides] affects creatinine metabolic process] which results in increased abundance of Creatinine], in Serum (PMID 37177863)
- Dexamethasone inhibits the reaction [[Lipopolysaccharides affects creatinine metabolic process] which results in increased abundance of Creatinine], in Serum (PMID 37177863)
- Dexamethasone inhibits the reaction [Crotalid Venoms results in increased detection of mechanical stimulus involved in sensory perception of pain], in Foot (PMID 33259823)
- Dexamethasone inhibits the reaction [[Paraquat results in increased detection of oxidative stress] which results in increased abundance of Malondialdehyde], in Lung (PMID 34455893)
- Dexamethasone affects the reaction [lipopolysaccharide, Escherichia coli O111 B4 affects detection of symbiotic bacterium], in Intestines (PMID 38729284)
- Dexamethasone results in increased DNA catabolic process, in Cell Line, Tumor (PMID 2429833)
- [Dexamethasone co-treated with INS1 protein co-treated with 1-Methyl-3-isobutylxanthine] results in increased DNA hypomethylation, in 3T3-L1 Cells, Adipocytes (PMID 29094436)
- Dexamethasone results in decreased DNA replication, in Osteoblasts, Cell Line, Transformed (PMID 39986363)
- protosappanin B inhibits the reaction [Dexamethasone results in decreased DNA replication], in Osteoblasts, Cell Line, Transformed (PMID 39986363)
- 5,7-dihydroxy-2-methyl-8-(4-(3-hydroxy-1-methyl)-piperidinyl)-4H-1-benzopyran-4-one inhibits the reaction [[INS1 protein co-treated with 1-Methyl-3-isobutylxanthine co-treated with Dexamethasone] results in increased DNA synthesis involved in mitotic DNA replication], in 3T3-L1 Cells (PMID 24646949)
- [INS1 protein co-treated with 1-Methyl-3-isobutylxanthine co-treated with Dexamethasone] results in increased DNA synthesis involved in mitotic DNA replication, in 3T3-L1 Cells (PMID 24646949)
- [INS protein co-treated with 1-Methyl-3-isobutylxanthine co-treated with Dexamethasone] affects energy derivation by oxidation of organic compounds, in Myocytes, Cardiac, Cells, Cultured (PMID 26670611)
- [Dexamethasone co-treated with SB 239063] inhibits the reaction [[Air Pollutants results in increased abundance of Ozone] promotes the reaction [Ovalbumin results in increased eosinophil extravasation]], in Pulmonary Alveoli (PMID 24188200)
- Dexamethasone inhibits the reaction [[Ovalbumin co-treated with Particulate Matter] results in increased eosinophil migration], in Lung, Eosinophils (PMID 35335934)
- Dexamethasone inhibits the reaction [[[Ovalbumin co-treated with Particulate Matter] results in increased leukocyte migration involved in inflammatory response] which results in increased eosinophil migration], in Lung, Eosinophils (PMID 35335934)
- Dexamethasone inhibits the reaction [[Ovalbumin results in increased leukocyte migration involved in inflammatory response] which results in increased eosinophil migration], in Lung (PMID 37004399)
- Dexamethasone inhibits the reaction [[lipopolysaccharide, Escherichia coli O111 B4 affects establishment of localization in cell] which affects the localization of FITC-albumin], in Mammary Glands, Animal (PMID 38729284)
- Dexamethasone promotes the reaction [INS protein results in increased establishment of protein localization to plasma membrane], in 3T3-L1 Cells (PMID 30591588)
- Dexamethasone promotes the reaction [[INS protein results in increased establishment of protein localization to plasma membrane] which affects the localization of SLC2A4 protein], in 3T3-L1 Cells (PMID 30591588)
- 14-deoxy-11,12-didehydroandrographolide inhibits the reaction [[1-Methyl-3-isobutylxanthine co-treated with Dexamethasone co-treated with INS1 protein] results in increased fat cell differentiation], in 3T3-L1 Cells (PMID 30248417)
- [1-Methyl-3-isobutylxanthine co-treated with Dexamethasone co-treated with INS1 protein] results in increased fat cell differentiation, in 3T3-L1 Cells (PMID 22732655, 23503329, 25559859)
- [1-Methyl-3-isobutylxanthine co-treated with Dexamethasone co-treated with INS1 protein] results in increased fat cell differentiation, in Embryo, Mammalian, Stem Cells, Cell Line, Tumor (PMID 33395283)
- [1-Methyl-3-isobutylxanthine co-treated with Dexamethasone co-treated with INS protein co-treated with Indomethacin] results in increased fat cell differentiation, in 3T3-L1 Cells (PMID 30055130)
- [1-Methyl-3-isobutylxanthine co-treated with Dexamethasone co-treated with INS protein] results in increased fat cell differentiation, in 3T3-L1 Cells (PMID 30665118, 30920877, 36708982)
- [1-Methyl-3-isobutylxanthine co-treated with Dexamethasone co-treated with Insulin] results in increased fat cell differentiation, in 3T3-L1 Cells (PMID 36065135)
- [1-Methyl-3-isobutylxanthine co-treated with Dexamethasone] results in increased fat cell differentiation, in Bone Marrow, Cell Line (PMID 18591783)
- [1-Methyl-3-isobutylxanthine co-treated with INS1 protein co-treated with Dexamethasone] results in increased fat cell differentiation, in 3T3-L1 Cells (PMID 24911977, 34800597)
- [1-Methyl-3-isobutylxanthine co-treated with Rosiglitazone co-treated with Dexamethasone co-treated with INS1 protein] results in increased fat cell differentiation, in 3T3-L1 Cells (PMID 36706894)
- 2,4,6-tri-tert-butylphenol promotes the reaction [[Dexamethasone co-treated with 1-Methyl-3-isobutylxanthine co-treated with INS protein] results in increased fat cell differentiation], in Skull, Bone Marrow, Stromal Cells, Cell Line (PMID 32473317)
- 2-(4-morpholinyl)-8-phenyl-4H-1-benzopyran-4-one inhibits the reaction [[1-Methyl-3-isobutylxanthine co-treated with Dexamethasone co-treated with INS1 protein] results in increased fat cell differentiation], in 3T3-L1 Cells (PMID 33945810)
- [2-(4-morpholinyl)-8-phenyl-4H-1-benzopyran-4-one inhibits the reaction [[1-Methyl-3-isobutylxanthine co-treated with Dexamethasone co-treated with INS1 protein] results in increased fat cell differentiation]] which results in decreased expression of PPARG protein, in 3T3-L1 Cells (PMID 33945810)
- [2-(4-morpholinyl)-8-phenyl-4H-1-benzopyran-4-one inhibits the reaction [[1-Methyl-3-isobutylxanthine co-treated with Dexamethasone co-treated with INS1 protein] results in increased fat cell differentiation]] which results in decreased phosphorylation of AKT1 protein, in 3T3-L1 Cells (PMID 33945810)
- 2-(4-morpholinyl)-8-phenyl-4H-1-benzopyran-4-one inhibits the reaction [[INS1 protein co-treated with Dexamethasone co-treated with 1-Methyl-3-isobutylxanthine] results in increased fat cell differentiation], in 3T3-L1 Cells (PMID 26972250)
- 2-chloro-5-nitrobenzanilide inhibits the reaction [[1-Methyl-3-isobutylxanthine co-treated with Dexamethasone co-treated with INS protein] results in increased fat cell differentiation], in 3T3-L1 Cells (PMID 30920877)
- 2-chloro-5-nitrobenzanilide inhibits the reaction [daidzein promotes the reaction [[1-Methyl-3-isobutylxanthine co-treated with Dexamethasone co-treated with INS protein] results in increased fat cell differentiation]], in 3T3-L1 Cells (PMID 30920877)
- 2-chloro-5-nitrobenzanilide inhibits the reaction [[daidzein promotes the reaction [[1-Methyl-3-isobutylxanthine co-treated with Dexamethasone co-treated with INS protein] results in increased fat cell differentiation]] which results in increased expression of FABP4 mRNA], in 3T3-L1 Cells (PMID 30920877)
- 2-chloro-5-nitrobenzanilide inhibits the reaction [[daidzein promotes the reaction [[1-Methyl-3-isobutylxanthine co-treated with Dexamethasone co-treated with INS protein] results in increased fat cell differentiation]] which results in increased expression of PCK1 mRNA], in 3T3-L1 Cells (PMID 30920877)
- 2-chloro-5-nitrobenzanilide inhibits the reaction [[daidzein promotes the reaction [[1-Methyl-3-isobutylxanthine co-treated with Dexamethasone co-treated with INS protein] results in increased fat cell differentiation]] which results in increased expression of PLAAT3 mRNA], in 3T3-L1 Cells (PMID 30920877)
- 2-chloro-5-nitrobenzanilide inhibits the reaction [Genistein promotes the reaction [[1-Methyl-3-isobutylxanthine co-treated with Dexamethasone co-treated with INS protein] results in increased fat cell differentiation]], in 3T3-L1 Cells (PMID 30920877)
- 2-chloro-5-nitrobenzanilide inhibits the reaction [[Genistein promotes the reaction [[1-Methyl-3-isobutylxanthine co-treated with Dexamethasone co-treated with INS protein] results in increased fat cell differentiation]] which results in increased expression of FABP4 mRNA], in 3T3-L1 Cells (PMID 30920877)
- 2-chloro-5-nitrobenzanilide inhibits the reaction [[Genistein promotes the reaction [[1-Methyl-3-isobutylxanthine co-treated with Dexamethasone co-treated with INS protein] results in increased fat cell differentiation]] which results in increased expression of PCK1 mRNA], in 3T3-L1 Cells (PMID 30920877)
- 2-chloro-5-nitrobenzanilide inhibits the reaction [[Genistein promotes the reaction [[1-Methyl-3-isobutylxanthine co-treated with Dexamethasone co-treated with INS protein] results in increased fat cell differentiation]] which results in increased expression of PLAAT3 mRNA], in 3T3-L1 Cells (PMID 30920877)
- 2-chloro-5-nitrobenzanilide inhibits the reaction [Rosiglitazone promotes the reaction [[1-Methyl-3-isobutylxanthine co-treated with Dexamethasone co-treated with INS protein] results in increased fat cell differentiation]], in 3T3-L1 Cells (PMID 30920877)
- 2-chloro-5-nitrobenzanilide inhibits the reaction [[Rosiglitazone promotes the reaction [[1-Methyl-3-isobutylxanthine co-treated with Dexamethasone co-treated with INS protein] results in increased fat cell differentiation]] which results in increased expression of FABP4 mRNA], in 3T3-L1 Cells (PMID 30920877)
- 2-chloro-5-nitrobenzanilide inhibits the reaction [[Rosiglitazone promotes the reaction [[1-Methyl-3-isobutylxanthine co-treated with Dexamethasone co-treated with INS protein] results in increased fat cell differentiation]] which results in increased expression of PCK1 mRNA], in 3T3-L1 Cells (PMID 30920877)
- 2-chloro-5-nitrobenzanilide inhibits the reaction [[Rosiglitazone promotes the reaction [[1-Methyl-3-isobutylxanthine co-treated with Dexamethasone co-treated with INS protein] results in increased fat cell differentiation]] which results in increased expression of PLAAT3 mRNA], in 3T3-L1 Cells (PMID 30920877)
- [2-ethylhexyldiphenylphosphate co-treated with Dexamethasone co-treated with 1-Methyl-3-isobutylxanthine co-treated with INS1 protein] results in increased fat cell differentiation, in 3T3-L1 Cells (PMID 36764644)
- [[2-ethylhexyldiphenylphosphate co-treated with Dexamethasone co-treated with 1-Methyl-3-isobutylxanthine co-treated with INS1 protein] results in increased fat cell differentiation] which results in increased lipid droplet formation, in 3T3-L1 Cells (PMID 36764644)
- 3,5,6-trichloro-2-pyridinol affects the reaction [[Dexamethasone co-treated with 1-Methyl-3-isobutylxanthine co-treated with INS1 protein] results in increased fat cell differentiation], in 3T3-L1 Cells (PMID 32017950)
- 5,7-dihydroxy-2-methyl-8-(4-(3-hydroxy-1-methyl)-piperidinyl)-4H-1-benzopyran-4-one inhibits the reaction [[INS1 protein co-treated with 1-Methyl-3-isobutylxanthine co-treated with Dexamethasone] results in increased fat cell differentiation], in 3T3-L1 Cells (PMID 24646949)
- 5,7-dihydroxy-2-methyl-8-(4-(3-hydroxy-1-methyl)-piperidinyl)-4H-1-benzopyran-4-one inhibits the reaction [[INS1 protein co-treated with 1-Methyl-3-isobutylxanthine co-treated with Dexamethasone] results in increased fat cell differentiation], in Embryo, Mammalian, Cell Line, Tumor (PMID 24646949)
- Allethrins promotes the reaction [[Dexamethasone co-treated with 1-Methyl-3-isobutylxanthine co-treated with INS protein] results in increased fat cell differentiation], in 3T3-L1 Cells (PMID 32473317)
- ammonium 2,3,3,3-tetrafluoro-2-(heptafluoropropoxy)-propanoate promotes the reaction [Rosiglitazone promotes the reaction [[1-Methyl-3-isobutylxanthine co-treated with INS1 protein co-treated with Dexamethasone] results in increased fat cell differentiation]], in 3T3-L1 Cells (PMID 34800597)
- [Ascorbic Acid co-treated with beta-glycerophosphoric acid co-treated with Dexamethasone co-treated with INS1 protein co-treated with Firemaster 550] results in increased fat cell differentiation, in Bone Marrow Cells, Cells, Cultured (PMID 25062436)
- [Ascorbic Acid co-treated with beta-glycerophosphoric acid co-treated with Dexamethasone co-treated with INS1 protein co-treated with triphenyl phosphate] results in increased fat cell differentiation, in Bone Marrow Cells, Cells, Cultured (PMID 25062436)
- [Ascorbic Acid co-treated with beta-glycerophosphoric acid co-treated with Dexamethasone co-treated with INS protein] results in increased fat cell differentiation, in Bone Marrow, Stromal Cells, Cells, Cultured (PMID 32473317)
- bisphenol A metabolite promotes the reaction [[1-Methyl-3-isobutylxanthine co-treated with Dexamethasone co-treated with INS protein] results in increased fat cell differentiation], in 3T3-L1 Cells (PMID 30665118)
- bisphenol A promotes the reaction [[1-Methyl-3-isobutylxanthine co-treated with Dexamethasone co-treated with INS protein] results in increased fat cell differentiation], in 3T3-L1 Cells (PMID 30665118)
- celastrol inhibits the reaction [[INS1 protein co-treated with Dexamethasone co-treated with 1-Methyl-3-isobutylxanthine] results in increased fat cell differentiation], in 3T3-L1 Cells (PMID 27085773)
- [celastrol inhibits the reaction [[INS1 protein co-treated with Dexamethasone co-treated with 1-Methyl-3-isobutylxanthine] results in increased fat cell differentiation]] which results in increased lipid catabolic process, in 3T3-L1 Cells (PMID 27085773)
- Chloroquine inhibits the reaction [[Methylmercury Compounds promotes the reaction [[1-Methyl-3-isobutylxanthine co-treated with Dexamethasone co-treated with INS protein] results in increased fat cell differentiation]] which results in increased expression of ADIPOQ protein], in 3T3-L1 Cells (PMID 36708982)
- Chloroquine inhibits the reaction [[Methylmercury Compounds promotes the reaction [[1-Methyl-3-isobutylxanthine co-treated with Dexamethasone co-treated with INS protein] results in increased fat cell differentiation]] which results in increased expression of FABP4 protein], in 3T3-L1 Cells (PMID 36708982)
- Chloroquine inhibits the reaction [[Methylmercury Compounds promotes the reaction [[1-Methyl-3-isobutylxanthine co-treated with Dexamethasone co-treated with INS protein] results in increased fat cell differentiation]] which results in increased expression of PPARG protein], in 3T3-L1 Cells (PMID 36708982)
- Chlorpyrifos inhibits the reaction [[Dexamethasone co-treated with 1-Methyl-3-isobutylxanthine co-treated with INS1 protein] results in increased fat cell differentiation], in Embryo, Mammalian, Cell Line, Tumor (PMID 28291828)
- Chlorpyrifos promotes the reaction [[Dexamethasone co-treated with 1-Methyl-3-isobutylxanthine co-treated with INS1 protein] results in increased fat cell differentiation], in 3T3-L1 Cells (PMID 32017950)
- Corticosterone inhibits the reaction [[Dexamethasone co-treated with 1-Methyl-3-isobutylxanthine co-treated with INS protein] results in increased fat cell differentiation], in 3T3-L1 Cells (PMID 32473317)
- daidzein promotes the reaction [[1-Methyl-3-isobutylxanthine co-treated with Dexamethasone co-treated with INS protein] results in increased fat cell differentiation], in 3T3-L1 Cells (PMID 30920877)
- [daidzein promotes the reaction [[1-Methyl-3-isobutylxanthine co-treated with Dexamethasone co-treated with INS protein] results in increased fat cell differentiation]] which results in increased expression of FABP4 mRNA, in 3T3-L1 Cells (PMID 30920877)
- [daidzein promotes the reaction [[1-Methyl-3-isobutylxanthine co-treated with Dexamethasone co-treated with INS protein] results in increased fat cell differentiation]] which results in increased expression of PCK1 mRNA, in 3T3-L1 Cells (PMID 30920877)
- [daidzein promotes the reaction [[1-Methyl-3-isobutylxanthine co-treated with Dexamethasone co-treated with INS protein] results in increased fat cell differentiation]] which results in increased expression of PLAAT3 mRNA, in 3T3-L1 Cells (PMID 30920877)
- d,d-T80-prallethrin promotes the reaction [[Ascorbic Acid co-treated with beta-glycerophosphoric acid co-treated with Dexamethasone co-treated with INS protein] results in increased fat cell differentiation], in Bone Marrow, Stromal Cells, Cells, Cultured (PMID 32473317)
- d,d-T80-prallethrin promotes the reaction [[Dexamethasone co-treated with 1-Methyl-3-isobutylxanthine co-treated with INS protein] results in increased fat cell differentiation], in 3T3-L1 Cells (PMID 32473317)
- d,d-T80-prallethrin promotes the reaction [[Dexamethasone co-treated with 1-Methyl-3-isobutylxanthine co-treated with INS protein] results in increased fat cell differentiation], in Skull, Bone Marrow, Stromal Cells, Cell Line (PMID 32473317)
